aromatic aminotransferase
KEGG ortholog K00837
Symbol: ISS1, VAS1
EC: 2.6.1.-

[Reactions catalysed]
- L-Methionine + Indolepyruvate <=> 4-Methylthio-2-oxobutanoic acid + L-Tryptophan (R12055)

[Pathways]
- Cysteine and methionine metabolism (map00270)
- Tryptophan metabolism (map00380)
- Metabolic pathways (map01100)

[Genes in model organisms]
- Arabidopsis thaliana (thale cress): AT1G80360
- Oryza sativa japonica (Japanese rice): 4323866

[References]
- Zheng Z et al. Coordination of auxin and ethylene biosynthesis by the aminotransferase VAS1. Nat Chem Biol 9:244-6 (2013) doi:10.1038/nchembio.1178
- Pieck M et al. Auxin and Tryptophan Homeostasis Are Facilitated by the ISS1/VAS1 Aromatic Aminotransferase in Arabidopsis. Genetics 201:185-99 (2015) doi:10.1534/genetics.115.180356
